CDC16 (Homo sapiens): relations recorded in Comparative Toxicogenomics Database
Pathway Commons computed the links between genes from records about chemicals. Many just mean that two genes share a chemical or a treatment in the cited papers.

CDC16 has its expression controlled by CYP3A4 [PMID 33884520].
CDC16 has its state changed by ABCB1 [PMID 25728017, 28903495]; ALAD [PMID 16341691, 19515364, 20510440, 28903495, 30025905, 30081045]; ALDH2 [PMID 28212632, 28903495]; BACH1 [PMID 28903495, 36096218]; GCLM [PMID 25728017, 28903495]; GSTT1 [PMID 25728017, 28903495]; HECTD4 [PMID 28212632, 28903495]; MT2A [PMID 22005883, 28903495]; MYL2 [PMID 28212632, 28903495]; SLC11A2 [PMID 25483413, 28903495]; SLC4A7 [PMID 17687451, 28903495]; STIM1 [PMID 24953315, 28903495]; TRPC1 [PMID 24953315, 28903495]; VDR [PMID 19515364, 20692022, 23433214, 28903495].
CDC16 is affected by Arsenic [PMID 25304211]; Copper [PMID 30911355]; FR900359 [PMID 37730182]; Selenium [PMID 19244175]; Vitamin E [PMID 19244175]; bisphenol A [PMID 30903817]; caffeine [PMID 35688186]; carbamazepine [PMID 25979313]; chelator [PMID 30911355]; cyclosporin A [PMID 20106945, 25562108]; dicrotophos [PMID 28302478]; doxorubicin [PMID 29803840]; hydrogen peroxide [PMID 20044591]; ivermectin [PMID 32959892]; lead(0) [PMID 28903495]; metformin [PMID 29309887]; methylparaben [PMID 31745603]; motexafin gadolinium [PMID 16357179]; paclitaxel [PMID 29309887]; quercetin [PMID 14715546]; sodium arsenite [PMID 33939924]; temozolomide [PMID 31758290]; tert-butyl hydroperoxide [PMID 15336504]; valproic acid [PMID 25979313]; zinc acetate [PMID 16357179].
CDC16 is in a complex with CAPRIN1.